SPT15 (SGD:S000000950)
GO-CAM causal activity model. Organism: Saccharomyces cerevisiae S288C.

Annotated activities:
- SPT15 has DNA binding, bending [PMID 1736286]
- SPT15 has RNA polymerase I general transcription initiation factor binding; input RRN11 [PMID 8895657]
- SPT15 has RNA polymerase I general transcription initiation factor binding; input RRN9 [PMID 8895657]
- SPT15 has RNA polymerase I general transcription initiation factor binding; input RRN6 [PMID 8895657]
- SPT15 has RNA polymerase I general transcription initiation factor binding; input RRN7 [PMID 8895657]
- SPT15 has RNA polymerase I general transcription initiation factor binding [PMID 8895657]
- SPT15 has RNA polymerase II core promoter sequence-specific DNA binding [PMID 2677740]
- SPT15 has RNA polymerase II-specific DNA-binding transcription factor binding; input GAL4 [PMID 12501245]
- SPT15 has RNA polymerase II-specific DNA-binding transcription factor binding [PMID 12501245]
- SPT15 has RNA polymerase III transcription regulatory region sequence-specific DNA binding [PMID 8662956]
- SPT15 has chromatin binding [PMID 19098311]
- SPT15 acts in RNA polymerase I preinitiation complex assembly [PMID 8895657]
- SPT15 acts in RNA polymerase III preinitiation complex assembly [PMID 1480467]
- SPT15 acts in nucleolar large rRNA transcription by RNA polymerase I [PMID 1586947]
- SPT15 acts in RNA polymerase II preinitiation complex assembly [PMID 12840001]
Other statements:
- SPT15 (located in nucleus) [PMID 9818719]
- SPT15 (part of transcription factor TFIID complex) [PMID 10788514]
- SPT15 (part of transcription factor TFIIIB complex) [PMID 1458536]